Organism: Homo sapiens
Source: Membranome, side

Members (1163):
1. 113, ACE, ACE2, ACP3, ACP4, ACVR1, ACVR1B, ACVR1C, ACVR2A, ACVR2B, ACVRL1, ADAM10, ADAM11, ADAM12, ADAM15, ADAM17, ADAM18, ADAM19, ADAM2, ADAM20, ADAM21, ADAM22, ADAM23, ADAM28, ADAM29, ADAM32, ADAM33, ADAM7, ADAM8, ADAM9, AGER, AJAP1, ALCAM, ALK, AMHR2, AMIGO1, AMIGO2, AMIGO3, AMN, ANTXR1, ANTXR2, ANTXRL, APCDD1, APLP1, APLP2, APP, AREG, ARL10, ARMH4, ATRN
2. ATRNL1, AXL, BACE1, BACE2, BAMBI, BCAM, BMPR1A, BMPR1B, BMPR2, BOC, BSG, BTC, BTLA, BTN1A1, BTN2A1, BTN2A2, BTN2A3P, BTN3A1, BTN3A2, BTN3A3, BTNL10P, BTNL3, BTNL8, BTNL9, C11orf24, C11orf87, C19orf18, C1orf210, CA12, CA14, CA4, CA9, CACHD1, CACNA2D1, CACNA2D2, CACNA2D3, CACNA2D4, CADM1, CADM2, CADM3, CADM4, CATSPERD, CATSPERE, CATSPERG, CBARP, CD101, CD163, CD163L1, CD164, CD164L2
3. CD180, CD19, CD1A, CD1B, CD1C, CD1D, CD1E, CD2, CD200, CD200R1, CD200R1L, CD22, CD226, CD244, CD247, CD248, CD27, CD274, CD276, CD28, CD300A, CD300C, CD300E, CD300LB, CD300LD, CD300LF, CD300LG, CD302, CD320, CD33, CD34, CD3D, CD3E, CD3G, CD4, CD40, CD44, CD46, CD5, CD55, CD58, CD6, CD68, CD7, CD79A, CD79B, CD80, CD83, CD84, CD86
4. CD8A, CD8B, CD8B2, CD93, CD96, CD99, CD99L2, CDCP1, CDH1, CDH10, CDH11, CDH12, CDH15, CDH16, CDH17, CDH18, CDH19, CDH2, CDH20, CDH22, CDH23, CDH24, CDH26, CDH3, CDH4, CDH5, CDH6, CDH7, CDH8, CDH9, CDHR1, CDHR2, CDHR3, CDHR4, CDHR5, CDON, CEACAM1, CEACAM19, CEACAM20, CEACAM21, CEACAM3, CEACAM4, CHL1, CHODL, CLCA2, CLCA4, CLEC14A, CLMP, CLSTN1, CLSTN2
5. CLSTN3, CLTRN, CNTNAP1, CNTNAP2, CNTNAP3, CNTNAP3B, CNTNAP4, CNTNAP5, CPD, CR1, CR2, CRB1, CRB2, CRB3, CRIM1, CRLF2, CRTAM, CSF1, CSF1R, CSF2RA, CSF2RB, CSF3R, CSMD1, CSMD2, CSPG4, CSPG5, CTLA4, CTXN1, CX3CL1, CXADR, CXCL16, CXorf66, CYB5D2, CYYR1, DAG1, DCBLD1, DCBLD2, DCC, DCHS1, DCHS2, DDR1, DDR2, DGCR2, DGKE, DLK1, DLK2, DLL1, DLL3, DLL4, DNER
6. DSC1, DSC2, DSC3, DSCAM, DSCAML1, DSG1, DSG2, DSG3, DSG4, ECSCR, EDA2R, EDAR, EFNB1, EFNB2, EFNB3, EGF, EGFR, ELAPOR1, ELAPOR2, ELFN1, ELFN2, EMB, EMCN, ENG, ENPP4, ENPP5, ENPP7, EPCAM, EPGN, EPHA1, EPHA10, EPHA2, EPHA3, EPHA4, EPHA5, EPHA6, EPHA7, EPHA8, EPHB1, EPHB2, EPHB3, EPHB4, EPHB6, EPOR, ERBB2, ERBB3, ERBB4, EREG, ERMAP, ERVFC1
7. ERVFC1-1, ERVFRD-1, ERVK-18, ERVK-19, ERVK-21, ERVK-24, ERVK-25, ERVK-5, ERVK-6, ERVK-7, ERVK-9, ERVK11-1, ERVK13-1, ERVMER34-1, ERVPABLB-1, ERVS71-1, ERVV-1, ERVV-2, ERVW-1, ESAM, EVC, EVC2, EVI2A, EVI2B, F11R, F3, FAAH, FAM171A1, FAM171A2, FAM171B, FAM174A, FAM174B, FAM174C, FAM187A, FAM187B, FAS, FAT1, FAT2, FAT3, FAT4, FCAMR, FCAR, FCER1A, FCER1G, FCGR1A, FCGR1BP, FCGR2A, FCGR2B, FCGR2C, FCGR3A
8. FCGRT, FCMR, FCRL1, FCRL2, FCRL3, FCRL4, FCRL5, FCRL6, FGFR1, FGFR2, FGFR3, FGFR4, FGFRL1, FIMP, FLRT1, FLRT2, FLRT3, FLT1, FLT3, FLT3LG, FLT4, FNDC10, FNDC4, FNDC5, FNDC9, FRAS1, FREM2, FRRS1L, FXYD1, FXYD2, FXYD3, FXYD4, FXYD5, FXYD6, FXYD6P3, FXYD7, GAPT, GDE1, GFRAL, GHR, GINM1, GLIPR1, GLIPR1L2, GP1BA, GP1BB, GP2, GP5, GP6, GP9, GPA33
9. GUCY2C, GUCY2D, GUCY2F, GYPA, GYPB, GYPC, GYPE, HAVCR1, HAVCR2, HBEGF, HCST, HEG1, HEPACAM, HEPH, HEPHL1, HERVK, HFE, HHLA2, HIDE1, HLA-A, HLA-B, HLA-C, HLA-DMA, HLA-DMB, HLA-DOA, HLA-DOB, HLA-DPA1, HLA-DPB1, HLA-DQA1, HLA-DQA2, HLA-DQB1, HLA-DQB2, HLA-DRA, HLA-DRB1, HLA-DRB3, HLA-DRB4, HLA-DRB5, HLA-E, HLA-F, HLA-G, HLA-H, ICAM1, ICAM2, ICAM3, ICAM4, ICAM5, ICOS, ICOSLG, IFNAR1, IFNAR2
10. IFNGR1, IFNGR2, IFNLR1, IGDCC3, IGDCC4, IGF1R, IGFLR1, IGHD, IGHM, IGSF11, IGSF23, IGSF3, IGSF5, IGSF6, IGSF8, IGSF9, IGSF9B, IL10RA, IL10RB, IL11RA, IL12RB1, IL12RB2, IL13RA1, IL13RA2, IL15RA, IL17RA, IL17RB, IL17RC, IL17RD, IL17RE, IL18R1, IL18RAP, IL1R1, IL1R2, IL1RAP, IL1RAPL1, IL1RAPL2, IL1RL1, IL1RL2, IL20RA, IL20RB, IL21R, IL22RA1, IL23R, IL27RA, IL2RA, IL2RB, IL2RG, IL31RA, IL3RA
11. IL4R, IL5RA, IL6R, IL6ST, IL7R, IL9R, ILDR1, IMPG2, INAFM1, INAFM2, INSR, INSRR, ISLR2, ITFG1, ITGA1, ITGA10, ITGA11, ITGA2, ITGA2B, ITGA3, ITGA4, ITGA5, ITGA6, ITGA7, ITGA8, ITGA9, ITGAD, ITGAE, ITGAL, ITGAM, ITGAV, ITGAX, ITGB1, ITGB2, ITGB3, ITGB4, ITGB5, ITGB6, ITGB7, ITGB8, ITPRIP, ITPRIPL1, ITPRIPL2, IZUMO1, IZUMO2, IZUMO3, JAG1, JAG2, JAM2, JAM3
12. JAML, JTB, KCNE1, KCNE2, KCNE3, KCNE4, KCNE5, KCT2, KDR, KIAA0319, KIAA0319L, KIAA1549L, KIAA2013, KIR2DL1, KIR2DL2, KIR2DL3, KIR2DL4, KIR2DL5A, KIR2DL5B, KIR2DS1, KIR2DS2, KIR2DS3, KIR2DS4, KIR2DS5, KIR3DL1, KIR3DL2, KIR3DL3, KIR3DS1, KIRREL1, KIRREL2, KIRREL3, KIT, KITLG, KL, KLB, KREMEN1, KREMEN2, L1CAM, LAG3, LAIR1, LAMP5, LAT, LAT2, LAX1, LAYN, LCT, LDLR, LDLRAD3, LEPR, LIFR
13. LILRA1, LILRA2, LILRA4, LILRA5, LILRA6, LILRB1, LILRB2, LILRB3, LILRB4, LILRB5, LIME1, LINGO1, LINGO2, LINGO3, LINGO4, LMTK3, LRCH4, LRFN1, LRFN2, LRFN3, LRFN4, LRFN5, LRIG1, LRIG2, LRIG3, LRIT2, LRIT3, LRP1, LRP10, LRP11, LRP12, LRP1B, LRP2, LRP3, LRP4, LRP5, LRP6, LRP8, LRRC15, LRRC19, LRRC25, LRRC26, LRRC32, LRRC37A, LRRC37A2, LRRC37A3, LRRC37B, LRRC38, LRRC4, LRRC4B
14. LRRC4C, LRRC52, LRRC53, LRRC55, LRRC70, LRRN1, LRRN2, LRRN3, LRRN4, LRRN4CL, LRRTM1, LRRTM2, LRRTM3, LRRTM4, LRTM1, LRTM2, LSMEM1, LSR, LTBR, LTK, LY6G6F, LY75, LY9, LYSMD3, LYSMD4, LYVE1, MADCAM1, MAG, MANSC1, MANSC4, MCAM, MEGF10, MEGF11, MEGF8, MEGF9, MEP1A, MEP1B, MERTK, MET, MFAP3, MFAP3L, MICA, MICB, MILR1, MMP14, MMP15, MMP16, MMP24, MOG, MPIG6B
15. MPL, MPZ, MPZL1, MPZL2, MPZL3, MR1, MRC1, MRC2, MSLNL, MST1R, MTCL3, MUC1, MUC12, MUC13, MUC15, MUC17, MUC21, MUC22, MUC3A, MUC4, MUCL3, MUSK, MXRA7, MXRA8, NCAM1, NCAM2, NCMAP, NCR1, NCR2, NCR3, NCR3LG1, NCSTN, NECTIN1, NECTIN2, NECTIN3, NECTIN4, NEO1, NETO1, NETO2, NFAM1, NFASC, NGFR, NLGN1, NLGN2, NLGN3, NLGN4X, NLGN4Y, NOTCH1, NOTCH2, NOTCH3
16. NOTCH4, NPHS1, NPR1, NPR2, NPR3, NPTN, NRAC, NRCAM, NRG1, NRG2, NRG3, NRG4, NRP1, NRP2, NRROS, NRXN1, NRXN2, NRXN3, NTRK1, NTRK2, NTRK3, OPALIN, OSMR, PAG1, PCDH1, PCDH10, PCDH11X, PCDH11Y, PCDH12, PCDH15, PCDH17, PCDH18, PCDH19, PCDH20, PCDH7, PCDH8, PCDH9, PCDHA1, PCDHA10, PCDHA11, PCDHA12, PCDHA13, PCDHA2, PCDHA3, PCDHA4, PCDHA5, PCDHA6, PCDHA7, PCDHA8, PCDHA9
17. PCDHAC1, PCDHAC2, PCDHB1, PCDHB10, PCDHB11, PCDHB12, PCDHB13, PCDHB14, PCDHB15, PCDHB16, PCDHB18P, PCDHB2, PCDHB3, PCDHB4, PCDHB5, PCDHB6, PCDHB7, PCDHB8, PCDHB9, PCDHGA1, PCDHGA10, PCDHGA11, PCDHGA12, PCDHGA2, PCDHGA3, PCDHGA4, PCDHGA5, PCDHGA6, PCDHGA7, PCDHGA8, PCDHGA9, PCDHGB1, PCDHGB2, PCDHGB3, PCDHGB4, PCDHGB5, PCDHGB6, PCDHGB7, PCDHGC3, PCDHGC4, PCDHGC5, PDCD1, PDCD1LG2, PDGFRA, PDGFRB, PDPN, PDZK1IP1, PEAR1, PECAM1, PI16
18. PIANP, PIGR, PIK3IP1, PILRA, PILRB, PKHD1, PKHD1L1, PLA2R1, PLB1, PLXDC1, PLXDC2, PLXNA1, PLXNA2, PLXNA3, PLXNA4, PLXNB1, PLXNB2, PLXNB3, PLXNC1, PLXND1, PMEPA1, PODXL, PODXL2, PRCD, PRIMA1, PRLR, PROCR, PRR7, PRRG1, PRRG2, PRRG3, PRRG4, PRSS8, PRTG, PTCRA, PTK7, PTPRA, PTPRB, PTPRC, PTPRCAP, PTPRD, PTPRE, PTPRF, PTPRG, PTPRH, PTPRJ, PTPRK, PTPRM, PTPRN, PTPRO
19. PTPRQ, PTPRR, PTPRS, PTPRT, PTPRU, PTPRZ1, PVR, Q8N1Y9, Q9N2J8, Q9N2K0, QSOX2, RAET1E, RAET1G, RAMP1, RAMP2, RAMP3, RELL1, RELL2, RELT, RET, RHEX, RNF130, RNF150, RNF43, ROBO1, ROBO2, ROBO3, ROBO4, ROR1, ROR2, ROS1, RYK, SCARF1, SCARF2, SCART1, SCIMP, SCN1B, SCN2B, SCN3B, SCN4B, SDC1, SDC2, SDC3, SDC4, SDK1, SDK2, SECTM1, SEL1L2, SELE, SELL
20. SELP, SELPLG, SEMA4A, SEMA4B, SEMA4C, SEMA4D, SEMA4F, SEMA4G, SEMA5A, SEMA5B, SEMA6A, SEMA6B, SEMA6C, SEMA6D, SEMA7A, SERTM1, SEZ6, SGCA, SGCE, SHISA4, SHISA6, SHISA7, SHISA8, SHISA9, SHISAL1, SIGIRR, SIGLEC1, SIGLEC10, SIGLEC11, SIGLEC12, SIGLEC14, SIGLEC15, SIGLEC16, SIGLEC5, SIGLEC6, SIGLEC7, SIGLEC8, SIGLEC9, SIGLECL1, SIRPA, SIRPB1, SIRPB2, SIRPG, SIT1, SLAMF1, SLAMF6, SLAMF7, SLAMF8, SLAMF9, SLC27A6
21. SLC51B, SLITRK1, SLITRK2, SLITRK3, SLITRK4, SLITRK5, SLITRK6, SMAGP, SMIM10, SMIM11, SMIM24, SMIM3, SMIM43, SMIM7, SMIM9, SNORC, SORCS2, SPINT1, SPINT2, SPN, STAB1, STAB2, STBD1, STOML3, STYK1, SUSD1, SUSD2, SUSD3, SUSD4, SUSD5, SUSD6, SYT15, TACSTD2, TARM1, TCTN2, TCTN3, TEK, TEX29, TGFA, TGFBR1, TGFBR2, TGFBR3, TGFBR3L, THBD, THSD1, THSD7A, THSD7B, THY1, TIE1, TIGIT
22. TIMD4, TLR1, TLR10, TLR2, TLR4, TLR5, TLR6, TMDD1, TMED1, TMEFF1, TMEFF2, TMEM108, TMEM119, TMEM123, TMEM131L, TMEM132B, TMEM132C, TMEM132D, TMEM132E, TMEM154, TMEM190, TMEM210, TMEM213, TMEM219, TMEM25, TMEM273, TMEM81, TMEM89, TMEM92, TMIE, TMIGD1, TMIGD2, TMPRSS12, TNFRSF10A, TNFRSF10B, TNFRSF10C, TNFRSF10D, TNFRSF11A, TNFRSF12A, TNFRSF13B, TNFRSF13C, TNFRSF14, TNFRSF17, TNFRSF18, TNFRSF19, TNFRSF1A, TNFRSF1B, TNFRSF21, TNFRSF25, TNFRSF4
23. TNFRSF8, TNFRSF9, TP53I13, TPBG, TPBGL, TPO, TPSG1, TRA, TRABD, TRABD2A, TRABD2B, TRAC, TRAT1, TRB, TRBC1, TRBC2, TRDC, TREM1, TREM2, TREML1, TREML2, TREML4, TRGC1, TRGC2, TRIL, TTMP, TXNDC15, TYRO3, TYROBP, UMODL1, UNC5A, UNC5B, UNC5C, UNC5CL, UNC5D, UPK2, UPK3BL1, UPK3BL2, USH2A, VASN, VCAM1, VLDLR, VSIG1, VSIG10, VSIG10L, VSIG10L2, VSIG2, VSIG4, VSIG8, VSIR
24. VSTM1, VSTM2B, VSTM4, VSTM5, VTCN1, XG, ZAN, ZNRF3, ZP1, ZP2, ZP3, ZP4, ZPLD1

Category: extracellular side